Organism: Homo sapiens

Regulation collected from pathway and interaction resources:
AR (Androgen receptor) regulates transcription of [this gene product] [HTRIdb; PMID 20610535]
FOXP3 (Forkhead box protein P3) regulates transcription of [this gene product] [HTRIdb; PMID 20554955]

Intercellular roles and location: adhesion, cell adhesion, intracellular, plasma membrane, transmembrane

Target: NINJ2
Identifier: Q9NZG7
Protein name: Ninjurin-2